AT4G16070, lipase class 3 family protein (Arabidopsis thaliana)
============================================================

Lipid-related gene in the LIPID MAPS Proteome Database (LMP010537). Gene ID 827292. UniProt F4JL01, F4JL00.

Synonyms: DL4075C; FCAALL.271
GO function: hydrolase activity (IEA)
GO process: lipid catabolic process (IEA)
Domains: Alpha/Beta hydrolase fold; Fungal lipase-like domain; Mono/diacylglycerol_lipase_N